Possible Homo sapiens genes, matched automatically to the figure's text: ENTPD1, NT5E, ADO

Caption: Proposed working model. In addition to activating P2X1 receptor on BSM, parasympathetically released ATP during micturition will also be converted to ADP quickly, which further activates P2Y12R, and inhibits adenylyl cyclase activity to decrease intracellular cAMP level. This will cause BSM contraction by an unknown mechanism and may also potentiate P2X-mediated BSM contraction force, possibly by inhibiting adenosine-mediated relaxation. ADP will be further converted by Entpd1 and Nt5e on BSM to adenosine, which binds to adenosine receptors and activates adenylyl cyclase to increase intracellular cAMP level, and eventually relaxes BSM after urinary voiding. Thus, adenylyl cyclase may function as a key protein and common pathway for the crosstalk between P2Y12R and adenosine receptors, and Entpd1 and Nt5e may serve as the temporal regulators for the crosstalk between P2Y12R and adenosine receptors. The dynamic interplay of these positive and negative signals may play a crucial role in modulating BSM purinergic contractility and could result in disordered bladder contractility when disrupted.
Paper: ADP-induced bladder contractility is mediated by P2Y12 receptor and temporally regulated by ectonucleotidases and adenosine signaling. Weiqun Yu, et al. FASEB J. 2014 Dec;28(12):5288-5298. PMC4232283, Figure 8
Pathway figure: Proposed working model
